Mitochondrial pathway: TOM
Species: Homo sapiens
Database: MitoCarta3.0 (Rath et al. 2021, PMID:33174596)
Parent terms: is a Protein import and sorting

Members (9):
- TOMM20 (translocase of outer mitochondrial membrane 20): (outer membrane)
- TOMM22 (translocase of outer mitochondrial membrane 22): (outer membrane)
- TOMM34 (translocase of outer mitochondrial membrane 34): (outer membrane)
- TOMM40 (translocase of outer mitochondrial membrane 40): (outer membrane)
- TOMM40L (translocase of outer mitochondrial membrane 40 like): (outer membrane)
- TOMM5 (translocase of outer mitochondrial membrane 5): (outer membrane)
- TOMM6 (translocase of outer mitochondrial membrane 6): (outer membrane)
- TOMM7 (translocase of outer mitochondrial membrane 7): (outer membrane)
- TOMM70 (translocase of outer mitochondrial membrane 70): (outer membrane)
